Organism: Homo sapiens
Source: CancerGeneCensus, tissue type

Members (8):
ALK, CSF1R, ERG, ETV6, EWSR1, HRAS, TBL1XR1, TFG

Category: E;L;M